Chrysanthemyl diphosphate (cpd18034) in ModelSEED biochemistry

formula C10H17O7P2, charge -3; SMILES CC(C)=C[C@@H]1[C@@H](COP(=O)([O-])OP(=O)([O-])[O-])C1(C)C; InChIKey AORLUAKWVIEOLL-RKDXNWHRSA-K

Synonyms: (R,R)-chrysanthemyl diphosphate; ({[(1R,3R)-2,2-dimethyl-3-(2-methylprop-1-en-1-yl)cyclopropyl]methyl phosphonato}oxy)phosphonate; [(1R,3R)-2,2-dimethyl-3-(2-methylprop-1-en-1-yl)cyclopropyl]methyl diphosphate

KEGG C18051; MetaCyc CPD-9445; ChEBI 58819

Formed in:
- 2 DMAPP => PPi + Chrysanthemyl diphosphate (rxn14286, EC 2.5.1.67)
Consumed in:
- H2O + Chrysanthemyl diphosphate => PPi + Chrysanthemic acid (rxn23096)
- H2O + CoA + Chrysanthemyl diphosphate => PPi + 4 H+ + (1R,3R)-chrysanthemoyl CoA (rxn47839)
- H2O + Chrysanthemyl diphosphate => PPi + (R,R)-chrysanthemol (rxn54782)